# CK1

Organism: Oryza sativa subsp. japonica
Source: iPTMnet
Note: the organism is that of the substrates

Substrates (phosphorylation sites) (1):
- LOC107276161 (transcription factor GHD7-like): S68 (UniProt); PMID 23789941
